Pathway figure: Proposed Model for P-Regulated TORC1 Signaling in Chlamydomonas.P availability is sensed by TORC1 via subunit LST8
Paper: Phosphorus Availability Regulates TORC1 Signaling via LST8 in Chlamydomonas. Inmaculada Couso, et al. Plant Cell. 2020 Jan;32(1):69-80. PMC6961625, F5

Caption: Proposed Model for P-Regulated TORC1 Signaling in Chlamydomonas.P availability is sensed by TORC1 via subunit LST8. In the presence of P, TORC1 is active and promotes translation via the S6K/RPS6 pathway while negatively regulating autophagy and TAG synthesis. P deprivation activates PSR1, which is required to maintain P homeostasis through the transcriptional activation of genes encoding Pi transporters and phosphatases. Decreased intracellular P levels negatively affect LST8 protein stability by an unidentified mechanism (dashed arrow), resulting in downregulation of TORC1 activity.
